Immunological markers predictive or associated with stages of mycobacterial infection
Biomarkers for Detecting Resilience against Mycobacterial Disease in Animals. Kathryn Wright, et al. Infect Immun. 2020 Jan;88(1):e00401-19. PMC6921658, F1

Immunological markers predictive or associated with stages of mycobacterial infection. Following exposure to mycobacterial pathogens, hosts either may have a successful immune response to eliminate the bacteria before an infection is established or may progress along the spectrum of disease. When the pathogen remains in the host system and is able to persist, the infection remains latent/subclinical. At this stage in latent bTB, the IFN-γ and proinflammatory response is also elevated and coupled with a decrease in anti-inflammatory IL-10. In paratuberculosis, during the subclinical infection stage, there is an increase in a number of proinflammatory cytokines. From here, the animal may successfully control the infection and eliminate the bacteria (termed resilience) or progress to clinical disease. An early, elevated IFN-γ and antibody response is observed in infected sheep that progress down a pathway of resilience to disease. During clinical disease, the response is primarily anti-inflammatory, with a decrease in key proinflammatory cytokines. A similar response is observed in active bTB, where the immune response favors anti-inflammatory cytokines such as IL-10 and transforming growth factor β (TGF-β). Elevated IP-10 levels may be predictive of animals that will develop active bTB.

Candidate Homo sapiens genes, from OCR of the figure and alias matching: IL17A, IL10, TNF, IL1A, IL1B, IL6, CXCL10, TGFB1, TGFB2, TGFB3, TRAF1, IL18, CCL5, CCL2
